A KEGG ortholog group

The ortholog described above: small multidrug resistance pump
KEGG ortholog K18975
Symbol: ebr, qacEdelta1
